# probable ATP-dependent helicase (PA3297); also called hrpA

Organism: Pseudomonas aeruginosa PAO1
Location: Cytoplasmic Membrane
General function: rRNA processing, response to antibiotic
Specific function: ATP-dependent helicase activity, ATP binding, helicase activity, nucleic acid binding

## Gene Ontology
Function: ATP-dependent helicase activity; ATP binding; helicase activity; nucleic acid binding
Process: rRNA processing; response to antibiotic